AMP biosynthesis via de novo pathway in Acidothermus cellulolyticus (strain ATCC 43068 / DSM 8971 / 11B)

Class: Purine metabolism

Sub-pathway: AMP from IMP
Step 1 of 2: Adenylosuccinate synthetase, gene purA (Acel_2126), UniProt A0LWT8, EC 6.3.4.4
  IMP + L-aspartate + GTP = N(6)-(1,2-dicarboxyethyl)-AMP + GDP + phosphate + 2 H(+) [RHEA:15753]
  Cofactors: Mg(2+)
  Location: Cytoplasm
  Evidence for the pathway: by sequence model
